Caption: The ubiquitin–proteasome system and its role in lung cancer protein metabolism. This figure outlines the ubiquitin–proteasome pathway (UPP), a major protein degradation machinery involving E1, E2, and E3 enzymes. The UPP is frequently hijacked in lung cancer to degrade tumor suppressor proteins and stabilize oncoproteins. Key components of this system, such as specific E3 ligases (e.g., TRIM family) and deubiquitinases (e.g., USP family), are dysregulated and serve as potential therapeutic targets to restore protein homeostasis and induce cell death
Paper: Targeted metabolism creates possibilities for lung cancer treatment in the precision tumor era. Xing Huang, et al. Respir Res. 2026 Jan 15;27(NA). PMC12892521, F5
Pathway figure: Ubiquitin–proteasome system and its role in lung cancer protein metabolism
